Regulon: malI regulon
Species: Escherichia coli str. K-12 substr. MG1655
Database: Abasy Atlas
Regulator gene: b1620, DNA-binding transcriptional repressor MalI

Repressed targets (3):
- malI (b1620), MalI DNA-binding transcriptional repressor: strong evidence
- malX (b1621), MalX PTS permease: strong evidence
- malY (b1622), bifunctional β-cystathionase, PLP-dependent and regulator of maltose regulon: strong evidence
